Curated chemical-gene interactions, Comparative Toxicogenomics Database
Organism: Rattus norvegicus

The compound results in increased expression of mRNA:
- Ptgs2 (PMID 18385449)

Interactions in context:
- the compound inhibits the reaction [Letrozole results in increased expression of CYP17A1 mRNA] (PMID 32298659)
- the compound inhibits the reaction [Letrozole results in increased secretion of LHB protein] (PMID 32298659)
- the compound inhibits the reaction [Letrozole results in increased expression of NAMPT mRNA] (PMID 32298659)
- the compound inhibits the reaction [Letrozole results in increased expression of RETN mRNA] (PMID 32298659)

Effects on cell and tissue processes:
- the compound inhibits the reaction [[Letrozole results in increased negative regulation of protein serine/threonine kinase activity] which results in decreased AMP-activated protein kinase activity], in Adipose Tissue (PMID 32298659)
- the compound inhibits the reaction [[Letrozole results in increased negative regulation of protein serine/threonine kinase activity] which results in decreased AMP-activated protein kinase activity], in Ovary (PMID 32298659)
- the compound inhibits the reaction [Letrozole results in decreased estrous cycle], in Genitalia, Female (PMID 32298659)
- [Selenium deficiency affects heterocycle metabolic process] which results in decreased abundance of the compound, in Heart (PMID 38796086)
- the compound results in increased negative regulation of estradiol secretion, in Serum (PMID 32298659)
- the compound inhibits the reaction [Letrozole results in increased negative regulation of protein serine/threonine kinase activity], in Adipose Tissue (PMID 32298659)
- the compound inhibits the reaction [Letrozole results in increased negative regulation of protein serine/threonine kinase activity], in Ovary (PMID 32298659)
- [[Niacinamide co-treated with S-Adenosylmethionine co-treated with Hydralazine] results in increased nicotinamide metabolic process] which results in increased abundance of the compound, in Liver (PMID 33408299)
- the compound inhibits the reaction [Letrozole results in increased positive regulation of testosterone secretion], in Serum (PMID 32298659)

Compound: N(1)-methylnicotinamide (MeSH C024058)
